argP (HTH-type transcriptional regulator ArgP, argP, UniProt P0A8S1)

Organism: Escherichia coli K-12

Function
Controls the transcription of genes involved in arginine and lysine metabolism. Activates transcription of several genes, including argO, lysP, lysC, asd, dapB, dapD, lysA, gdhA and argK. Acts by binding directly to their promoter or control region (PubMed:10600368, PubMed:15150242, PubMed:17504942, PubMed:21441513, PubMed:21890697). ArgP dimer by itself is able to bind the argO promoter-operator region to form a binary complex, but the formation of a ternary complex with RNA polymerase is greatly stimulated only in presence of a coeffector. Both arginine and lysine are coeffectors at the argO promoter, but only arginine is competent to activate transcription. Lysine has repressive effects (PubMed:15150242, PubMed:17504942). ArgP also mediates lysine repression of dapB, and gdhA in vivo, but via an alternative mechanism: ArgP binding is directly reduced upon the addition of lysine (PubMed:21890697). Binds in vitro to the promoter region of dnaA and to the upstream region of the nrd promoter, but these genes are probably not regulated by ArgP in vivo (PubMed:9254708, PubMed:9819053, PubMed:21890697). In vitro, binds also to the three 13-mers located in the origin region (oriC) and blocks the initiation of replication (PubMed:1733927).

Reactions it takes part in
2 argP => ArgP DNA-binding transcriptional activator

Regulation
argP activates (+) ArgP binding site